MNXR172237: 23S rRNA (uridine(2552)-2'-O)-methyltransferase

Reaction: 2'-O-Methyluridine(2552) in 23S rRNA (MNXM1099712) + S-adenosyl-L-homocysteine (MNXM1102167) = Uridine(2552) in 23S rRNA (MNXM1099713) + (S)-S-adenosyl-L-methionine (MNXM1363766)
Not balanced or not checked.
Compounds:
- 2'-O-Methyluridine(2552) in 23S rRNA (MNXM1099712; sabiorkM:30164)
- S-adenosyl-L-homocysteine (MNXM1102167; chebi:57856), C14H20N6O5S, charge 0, SMILES NC1=NC=NC2=C1N=CN2[C@@H]1O[C@H](CSCC[C@H]([NH3+])C(=O)[O-])[C@@H](O)[C@H]1O
- Uridine(2552) in 23S rRNA (MNXM1099713; sabiorkM:30165)
- (S)-S-adenosyl-L-methionine (MNXM1363766; chebi:142094), C15H23N6O5S, charge 1, SMILES C[S@@+](CC[C@H]([NH3+])C(=O)[O-])C[C@H]1O[C@@H](N2C=NC3=C2N=CN=C3N)[C@H](O)[C@@H]1O
EC numbers: 2.1.1.166 (23S rRNA (uridine(2552)-2'-O)-methyltransferase)

The same reaction in each source database:
- SABIO-RK 14350: S-Adenosyl-L-methionine + Uridine(2552) in 23S rRNA = S-Adenosyl-L-homocysteine + 2'-O-Methyluridine(2552) in 23S rRNA
